# hsa-miR-4772-5p

Organism: Homo sapiens
Source: miRTarBase
Content: experimentally tested microRNA to target interactions; genes are those of the organism named

Weak evidence from HITS-CLIP, PMID 19536157 (7):
VMA12, SUCO, ZNF598, SMC2, SUSD2, RBM27, CAPN6

Weak evidence from HITS-CLIP, PMID 23313552 (4):
- CRTC3 (CREB regulated transcription coactivator 3)
- GLUL (glutamate-ammonia ligase)
- SRSF2 (serine and arginine rich splicing factor 2)
- WAC (WW domain containing adaptor with coiled-coil)

Weak evidence from HITS-CLIP, PMID 23824327 (5):
- WDR5B (WD repeat domain 5B)
- ZBTB21 (zinc finger and BTB domain containing 21)
- PEAR1 (platelet endothelial aggregation receptor 1)
- MICA (MHC class I polypeptide-related sequence A)
- NOL9 (nucleolar protein 9)

Weak evidence from HITS-CLIP, PMID 24906430 (2):
HEBP2 FAM117B

Weak evidence from HITS-CLIP, PMID 27418678 (1):
HNRNPH1

Weak evidence from HITS-CLIP, PMID 28735896 (1):
- CPLANE2 (ciliogenesis and planar polarity effector complex subunit 2)

Weak evidence from PAR-CLIP, PMID 20371350 (8):
ATG10 DDX21 HSPE1-MOB4 KLHL15 MOB4 PRPS1L1 TSN UNC119B

Weak evidence from PAR-CLIP, PMID 21572407 (1):
GATA6

Weak evidence from PAR-CLIP, PMID 22012620 (2):
- ADSS2 (adenylosuccinate synthase 2)
- PLA2G4D (phospholipase A2 group IVD)

Weak evidence from PAR-CLIP, PMID 22100165 (1):
- ZMYM2 (zinc finger MYM-type containing 2)

Weak evidence from PAR-CLIP, PMID 22291592 (1):
KIF6

Weak evidence from PAR-CLIP, PMID 23446348 (4):
- CLIC4 (CLIC family member 4)
- WBP2 (WW domain binding protein 2)
- YOD1 (YOD1 deubiquitinase)
- IFT38 (intraflagellar transport 38)

Weak evidence from PAR-CLIP, PMID 23592263 (12):
GABARAPL1, CDK2, CD3E, ALG9, LMBR1L, VCP, TMOD3, NRF1, SLC22A23, CTDSPL2, ITPRIP, NPAT

Weak evidence from PAR-CLIP, PMID 26701625 (6):
- FBXW8 (F-box and WD repeat domain containing 8)
- SCAMP4 (secretory carrier membrane protein 4)
- RPS6KA4 (ribosomal protein S6 kinase A4)
- HOXB6 (homeobox B6)
- ZBTB20 (zinc finger and BTB domain containing 20)
- PTMS (parathymosin)

Weak evidence from PAR-CLIP, PMID 27292025 (3):
NCKAP1, PRRT2, NCKIPSD
